2-methyl-4-(N-propyl-N-cycloproanemethylamino)-5-chloro-6-(2,4,6-trichloranilino)pyrimidine
organism not stated, Comparative Toxicogenomics Database, MeSH C471210

Interactions in context:
- 2-methyl-4-(N-propyl-N-cycloproanemethylamino)-5-chloro-6-(2,4,6-trichloranilino)pyrimidine binds to and results in decreased activity of CRHR1 protein (PMID 15831766, 16420149, 17392412)
